Organism: Homo sapiens
Type: enzyme
General function: Involved in phosphoinositide 3-kinase regulator activity
Specific function: Binds to activated (phosphorylated) protein-tyrosine kinases, through its SH2 domain, and acts as an adapter, mediating the association of the p110 catalytic unit to the plasma membrane
Domains: SH2 (PF00017), RhoGAP (PF00620)

Associated metabolites:
Isoproterenol (PMID 15110780, 15381832, 15527548, 15618457, 15985706); Phosphatidylinositol 3,4,5-trisphosphate

Gene Ontology:
Component: intracellular; phosphoinositide 3-kinase complex; protein complex; macromolecular complex; cell part
Function: kinase regulator activity; phosphoinositide 3-kinase regulator activity; enzyme regulator activity; binding; protein binding
Process: biological regulation; regulation of biological process; regulation of cellular process; signal transduction

References:
PMID 15489334, PMID 15592455, PMID 19690332, PMID 19369195, PMID 18083107, PMID 15057824, PMID 15951569, PMID 19534553, PMID 17389395, PMID 9582025, PMID 1314371

Protein: Phosphatidylinositol 3-kinase regulatory subunit beta (gene PIK3R2, UniProt O00459, HMDBP03980, locus 19q13.2-q13.4); also called PI3-kinase regulatory subunit beta, PI3-kinase subunit p85-beta, PI3K regulatory subunit beta, Phosphatidylinositol 3-kinase 85 kDa regulatory subunit beta, PtdIns-3-kinase regulatory subunit beta, PtdIns-3-kinase regulatory subunit p85-beta